FOXL2
Type: protein
Organism: Homo sapiens
Identifier: P58012
Protein name: Forkhead box protein L2

Curated causal relations that act on it:
- ROS (stimulus) increases the expression of FOXL2 (indirect).
  Evidence (PMID 19010791; Homo sapiens): Transcriptional upregulation of foxl2 during oxidative and heat stress
- DDX20 (Probable ATP-dependent RNA helicase DDX20) up-regulates FOXL2 by binding.
  Evidence (PMID 16153597; Homo sapiens, ovary): Dp103 further increased the cell killing effect induced by foxl2 probably due to the direct association of dp103 with foxl2 protein.
- LATS1 (Serine/threonine-protein kinase LATS1) up-regulates the activity of FOXL2 by phosphorylation.
  Evidence (PMID 20407010; Homo sapiens): LATS1 phosphorylates forkhead L2 and regulates its transcriptional activity. Last, we demonstrated that coexpression with LATS1 enhances FOXL2 's activity as a repressor of the StAR promoter, and this results from the kinase activity of LATS1.
- UBE2I (SUMO-conjugating enzyme UBC9) up-regulates FOXL2 by sumoylation at Lys25 (PETGRTVkEPEGPPP).
  Evidence (PMID 19744555; Homo sapiens): Foxl2 is sumoylated by ubc9, and this ubc9-mediated sumoylation is essential to the transcriptional activity of foxl2 on the star promoter. / the sumoylation site was identified at lysine 25 of foxl2
- SIRT1 (NAD-dependent protein deacetylase sirtuin-1) down-regulates FOXL2 by deacetylation.
  Evidence (PMID 19010791; Homo sapiens): We find that foxl2 activity is repressed by the sirt1 deacetylase.